Organism: Escherichia coli O6:K15:H31 (strain 536 / UPEC)

Sub-pathway: lipid IV(A) from (3R)-3-hydroxytetradecanoyl-[acyl-carrier-protein] and UDP-N-acetyl-alpha-D-glucosamine
Step 1 of 6: Acyl-[acyl-carrier-protein]--UDP-N-acetylglucosamine O-acyltransferase, gene lpxA (ECP_0189), UniProt Q0TLF2, EC 2.3.1.129
  a (3R)-hydroxyacyl-[ACP] + UDP-N-acetyl-alpha-D-glucosamine = a UDP-3-O-[(3R)-3-hydroxyacyl]-N-acetyl-alpha-D-glucosamine + holo-[ACP] [RHEA:67812]
  Location: Cytoplasm
  Evidence for the pathway: by sequence model
Step 2 of 6: UDP-3-O-acyl-N-acetylglucosamine deacetylase, gene lpxC (ECP_0098), UniProt Q0TLP3, EC 3.5.1.108
  a UDP-3-O-[(3R)-3-hydroxyacyl]-N-acetyl-alpha-D-glucosamine + H2O = a UDP-3-O-[(3R)-3-hydroxyacyl]-alpha-D-glucosamine + acetate [RHEA:67816]
  Cofactors: Zn(2+)
  Evidence for the pathway: by sequence model
Step 3 of 6: UDP-3-O-(3-hydroxymyristoyl)glucosamine N-acyltransferase, gene lpxD (ECP_0187), UniProt Q0TLF4, EC 2.3.1.191
  a UDP-3-O-[(3R)-3-hydroxyacyl]-alpha-D-glucosamine + a (3R)-hydroxyacyl-[ACP] = a UDP-2-N,3-O-bis[(3R)-3-hydroxyacyl]-alpha-D-glucosamine + holo-[ACP] + H(+) [RHEA:53836]
  UDP-3-O-[(3R)-3-hydroxytetradecanoyl]-alpha-D-glucosamine + (3R)-hydroxytetradecanoyl-[ACP] = UDP-2-N,3-O-bis[(3R)-3-hydroxytetradecanoyl]-alpha-D-glucosamine + holo-[ACP] + H(+) [RHEA:17817]
  Function: Catalyzes the N-acylation of UDP-3-O-(hydroxytetradecanoyl)glucosamine using 3-hydroxytetradecanoyl-ACP as the acyl donor. Is involved in the biosynthesis of lipid A, a phosphorylated glycolipid that anchors the lipopolysaccharide to the outer membrane of the cell.
  Evidence for the pathway: by sequence model
Step 4 of 6: UDP-2,3-diacylglucosamine hydrolase, gene lpxH (ECP_0585), UniProt Q0TKB7, EC 3.6.1.54
  UDP-2-N,3-O-bis[(3R)-3-hydroxytetradecanoyl]-alpha-D-glucosamine + H2O = 2-N,3-O-bis[(3R)-3-hydroxytetradecanoyl]-alpha-D-glucosaminyl 1-phosphate + UMP + 2 H(+) [RHEA:25213]
  Cofactors: Mn(2+)
  Location: Cell inner membrane; Peripheral membrane protein; Cytoplasmic side
  Function: Hydrolyzes the pyrophosphate bond of UDP-2,3-diacylglucosamine to yield 2,3-diacylglucosamine 1-phosphate (lipid X) and UMP by catalyzing the attack of water at the alpha-P atom. Involved in the biosynthesis of lipid A, a phosphorylated glycolipid that anchors the lipopolysaccharide to the outer membrane of the cell.
  Evidence for the pathway: by sequence model
Step 5 of 6: Lipid-A-disaccharide synthase, gene lpxB (ECP_0190), UniProt Q0TLF1, EC 2.4.1.182
  2-N,3-O-bis[(3R)-3-hydroxytetradecanoyl]-alpha-D-glucosaminyl 1-phosphate + UDP-2-N,3-O-bis[(3R)-3-hydroxytetradecanoyl]-alpha-D-glucosamine = lipid A disaccharide (E. coli) + UDP + H(+) [RHEA:22668]
  a lipid X + a UDP-2-N,3-O-bis[(3R)-3-hydroxyacyl]-alpha-D-glucosamine = a lipid A disaccharide + UDP + H(+) [RHEA:67828]
  Function: Condensation of UDP-2,3-diacylglucosamine and 2,3-diacylglucosamine-1-phosphate to form lipid A disaccharide, a precursor of lipid A, a phosphorylated glycolipid that anchors the lipopolysaccharide to the outer membrane of the cell.
  Evidence for the pathway: by sequence model
Step 6 of 6: Tetraacyldisaccharide 4'-kinase, gene lpxK (ECP_0926), UniProt Q0TJD8, EC 2.7.1.130
  a lipid A disaccharide + ATP = a lipid IVA + ADP + H(+) [RHEA:67840]
  Evidence for the pathway: by sequence model

Pathway: lipid IV(A) biosynthesis (glycolipid biosynthesis) in Escherichia coli O6:K15:H31 (strain 536 / UPEC).
